Arabidopsis thaliana: enzymatic reactions outside pathways, EC 3.3

Source: AraCyc

Reactions:
- cis-stilbene oxide + H2O => (1R,2R)-1,2-diphenylethane-1,2-diol (EC 3.3.2.9; 3.3.2.9-RXN)
   enzyme: microsomal epoxide hydrolase, encoded by AT2G26750
   enzyme: epoxide hydrolase, encoded by AT2G26740
- an epoxide + H2O => a glycol (EC 3.3.2.10; 3.3.2.10-RXN)
   enzyme: soluble epoxide hydrolase, encoded by AT2G26750, AT3G51000, AT3G05600, AT4G33180, AT5G47380, AT5G02970, AT5G13520, AT1G15490, AT4G15960, AT4G15955, AT4G02340
   enzyme: epoxide hydrolase, encoded by AT2G26740
- 1-(4-methoxyphenyl)-N-methyl-N-[(3-methyloxetan-3-yl)methyl]methanamine + H2O => 2-{[(4-methoxybenzyl)(methyl)amino]methyl}-2-methylpropane-1,3-diol (EC 3.3.2.9; RXN-19352)
   enzyme: microsomal epoxide hydrolase, encoded by AT2G26750
   enzyme: epoxide hydrolase, encoded by AT2G26740
- H2O + epoxide <=> a glycol + a glycol (EC 3.3.2.3; EPOXIDE-HYDROLASE-RXN)
   enzyme: epoxide hydrolase, encoded by AT2G26740
   enzyme: EC 3.3.2.3, encoded by AT4G15955
